LY201116
KEGG compound C11485
Also called: Ameltolide

Properties:
- Formula: C15H16N2O
- Exact mass: 240.1263
- Mol weight: 240.3003

Comment:
- Same as: D02892

Cross-references:
- CAS: 787-93-9
- PubChem: 13655
- ChEBI: 6342
- NIKKAJI: J126.204A
